Organism: Homo sapiens

Function:
Stimulates the phosphorylation of S6K1 and EIF4EBP1 through activation of mTORC1 signaling. Activates the protein kinase activity of mTORC1. Has low intrinsic GTPase activity

Enzyme or complex: GTP-binding protein Rheb (RHEB, UniProt Q15382)